Stealthin C (cpd09145) in ModelSEED biochemistry

formula C18H14NO4, charge 1, mass 308.0; SMILES Cc1cc(O)c2c(c1)C([NH3+])C1=C2C(=O)c2cccc(O)c2C1=O; InChIKey BNUJIESPRPGZOC-UHFFFAOYSA-O

KEGG C12392

Formed in:
- Kinobscurinone <=> Stealthin C (rxn04507)
Consumed in:
- Stealthin C <=> Prekinamycin (rxn04508)